One subsystem of iEK1008, a genome-scale metabolic model of Mycobacterium tuberculosis H37Rv: 19 reactions and 29 genes.

reaction | equation | compartment | EC | gene rule | PMID
Phosphoacetylglucosamine mutase | N-Acetyl-D-glucosamine 6-phosphate <=> N-Acetyl-D-glucosamine 1-phosphate | cytosol | 5.4.2.3 | mrsA | -
UDP-N-acetylglucosamine:undecaprenylphosphate N-acetylglucosamine -1-phosphate transferase | UDP-N-acetyl-D-glucosamine + Undecaprenyl phosphate => UMP + Undecaprenyl diphospho N-acetyl-glucosamine | cytosol | - | rfe | -
Rhamnosyltransferase (LPS O16 antigen biosynthesis) | DTDP-L-rhamnose + Undecaprenyl diphospho N-acetyl-glucosamine => DTDP + H+ + Rhamanosyl-N-acetylglucosamyl-undecaprenyl diphosphate | cytosol | - | wbbL1 and wbbL2 | -
Galactofuranose transferse (M tb) | H2O + Rhamanosyl-N-acetylglucosamyl-undecaprenyl diphosphate + 30 UDP-D-galacto-1,4-furanose => Galactofuranosyl(30)-rhamanosyl-N-acetylglucosamyl-undecaprenyl diphosphate (M tb) + 30 H+ + 30 UDP | cytosol | - | glfT2 and glfT1 | -
Arabinofuranosyl transferase (M tb) | Decaprenylphosphoryl-beta-D-arabinofuranose + Galactofuranosyl(30)-rhamanosyl-N-acetylglucosamyl-undecaprenyl diphosphate (M tb) => Arabinofuranose-galactofuranosyl(30)-rhamanosyl-N-acetylglucosamyl-undecaprenyl diphosphate (M tb) + (E,E,E,E,E,E,E,Z,Z) decaprenyl phosphate | cytosol | - | aftA | -
EMB | Arabinofuranose-galactofuranosyl(30)-rhamanosyl-N-acetylglucosamyl-undecaprenyl diphosphate (M tb) + 70 Decaprenylphosphoryl-beta-D-arabinofuranose <=> Arabinan-arabinofuranose-galactofuranosyl(30)-rhamanosyl-N-acetylglucosamyl-undecaprenyl diphosphate (M tb) + 70 (E,E,E,E,E,E,E,Z,Z) decaprenyl phosphate | cytosol | - | embA and embB and embC and aftC and aftB | -
Phosphoribose transferase (undecaprenyl phosphate) | (E,E,E,E,E,E,E,Z,Z) decaprenyl phosphate + 5-Phospho-alpha-D-ribose 1-diphosphate => Decaprenylphosphoryl-beta-D-5-phosphoribose + Diphosphate | cytosol | - | ubiA | -
DCPDPP | Decaprenylphosphoryl-beta-D-5-phosphoribose + H2O => Decaprenylphosphoryl-beta-D-5-ribose + Phosphate | cytosol | - | Rv3807c | -
Decaprenylphosphoryl  ribose, arabinofuranose isomerization | Decaprenylphosphoryl-beta-D-5-ribose <=> Decaprenylphosphoryl-beta-D-arabinofuranose | cytosol | - | dprE1 and dprE2 | -
Alanine racemase | L-Alanine <=> D-Alanine | cytosol | 5.1.1.1 | alr | -
D-alanine-D-alanine ligase (reversible) | 2 D-Alanine + ATP <=> ADP + D-Alanyl-D-alanine + H+ + Phosphate | cytosol | 6.3.2.4 | ddlA | -
Glucose-1-phosphate thymidylyltransferase | DTTP + D-Glucose 1-phosphate + H+ => DTDPglucose + Diphosphate | cytosol | 2.7.7.24 | rmlA | -
DTDPglucose 4,6-dehydratase | DTDPglucose => DTDP-4-dehydro-6-deoxy-D-glucose + H2O | cytosol | 4.2.1.46 | rmlB and (Rv3468c or Rv3784) | -
DTDP-4-dehydrorhamnose 3,5-epimerase | DTDP-4-dehydro-6-deoxy-D-glucose => DTDP-4-dehydro-6-deoxy-L-mannose | cytosol | 5.1.3.13 | rmlC | -
DTDP-4-dehydrorhamnose reductase | DTDP-4-dehydro-6-deoxy-L-mannose + H+ + Nicotinamide adenine dinucleotide phosphate - reduced => DTDP-L-rhamnose + Nicotinamide adenine dinucleotide phosphate | cytosol | 1.1.1.133 | rmlD | -
UDPgalactopyranose mutase | UDPgalactose => UDP-D-galacto-1,4-furanose | cytosol | 5.4.99.9 | glf | -
ALDR | D Arabinose + H+ + Nicotinamide adenine dinucleotide phosphate - reduced => Arabl D c + Nicotinamide adenine dinucleotide phosphate | cytosol | - | - | -
AL4D | Arabl D c + Nicotinamide adenine dinucleotide => H+ + Nicotinamide adenine dinucleotide - reduced + D-Xylulose | cytosol | - | Rv1928c | -
MANT1 | Phosphatidylinositol mannoside tetra-mannose (tuberculosis) + (E,E,E,E,E,E,E,Z,Z) decaprenyl mannose phosphate => Lipomannoside + (E,E,E,E,E,E,E,Z,Z) decaprenyl phosphate | cytosol | - | Rv1635c and mptA and Rv2181 | -

Genes: mrsA, rfe, ddlA, alr, Rv3807c, dprE1, dprE2, ubiA, aftA, rmlA, glfT2, glfT1, wbbL1, wbbL2, glf, rmlC, rmlD, rmlB, Rv3468c, Rv3784, Rv1928c, Rv1635c, mptA, Rv2181, embA, embB, embC, aftC, aftB

Subsystem: Arabinogalactan biosynthesis